FUT9 (Homo sapiens): relations recorded in KEGG
These relations were computed from reaction records, so a cited paper may support only one of the underlying steps.

FUT9 catalyses a step that follows the step catalysed by POFUT1.
FUT9 catalyses a step that precedes the step catalysed by POFUT1.